A KEGG ortholog group

Pathways:
* Epstein-Barr virus infection (map05169)

Functional classification:
* KEGG Orthology (KO) > Brite Hierarchies > Protein families: genetic information processing > Chromosome and associated proteins
* Chromosome and associated proteins > Eukaryotic type > Histone modification proteins > HDAC complexes > Sin3A-HDAC complex

The ortholog described above: histone deacetylase complex subunit SAP30
KEGG ortholog K19202
Symbol: SAP30

Genes in model organisms:
* Homo sapiens (human): SAP30L, SAP30
* Mus musculus (house mouse): Sap30l, Sap30
* Drosophila melanogaster (fruit fly): Sap30
* Saccharomyces cerevisiae (budding yeast): SAP30
* Rattus norvegicus (rat): Sap30l, Sap30
* Danio rerio (zebrafish): sap30l

References:
* Zhang Y et al. SAP30, a novel protein conserved between human and yeast, is a component of a histone deacetylase complex. Mol Cell 1:1021-31 (1998) PMID:9651585
